Cellular complexity reduced in a reconstituted membrane
Reductionism redux. Christopher Miller. eLife. 2016;5:e16964. PMC4866823, Figure 1

(A) Cellular signaling pathway for the activation of a GIRK channel. A neurotransmitter (such as acetylcholine) binds to its receptor (GPCR), thus releasing the membrane-associated Gα and Gβγ subunits of a G-protein. The Gα subunit activates adenylate cyclase (AC) and phospholipase C (PLC), modulating the level of PIP2 in the cell membrane; the Gβγ subunit activates the GIRK channel. (B) The reduced systems studied by MacKinnon and co-workers are composed of lipid bilayers that contain a GIRK channel and ~1% of PIP2 lipid. The surface density of Gβγ subunits depends on the amount of Ni-NTA lipid in the bilayer because the Gβγ subunits (which are soluble) have a tag (His) that makes them bind to the Ni-NTA lipids. Image courtesy of Weiwei Wang.

Possible Homo sapiens genes, matched automatically to the figure's text: APIP, ADCY4, NMUR1, ADCY2, ADCY3, PLCE1, ADCY5, ADCY1, PLCB1, ADCY9, ADCY7, ADCY6, PLCB3, PLCZ1, PLCD4, ADCY10, PLCD3, PLCG1, ADCY8, PLCB4, PLCB2, PLCG2, PLCD1
